Relations of Homo sapiens MBOAT7 in KEGG, through Pathway Commons
Pathway Commons derived these pairs by rule from the database's reactions. Any PMIDs belong to those reactions, and may not test the pair.

MBOAT7 catalyses a step that follows the step catalysed by AWAT2; LPCAT2; SOAT1.
MBOAT7 catalyses a step that precedes the step catalysed by AACS [PMID 7061490, 12623130, 18094042, 18772128, 20102333, 23396451]; AANAT; AASDHPPT [PMID 11286508, 12815048, 18094042, 18772128]; ACAA1 [PMID 6766863, 11330072]; ACAA2 [PMID 18371312]; ACAT1 [PMID 5725512, 17371050]; ACOT2; ACSL4 [PMID 11889465, 12525535, 18003621, 18094042, 18772128, 28193492]; ACSM5; ACSS2 [PMID 10843999, 18094042, 18772128]; AKR1B10; ALAS1; ALAS2; ALDH6A1 [PMID 1527093, 10947204]; ASAH1; AWAT2; BAAT; CERS1; CES5A; COASY; CPT1A [PMID 6361812, 8132483, 9691089, 14598172, 18175080, 20591710]; CPT1B [PMID 6361812, 8132483, 9344464, 14598172, 18175080, 20591710]; CPT1C [PMID 6361812, 8132483, 14598172, 18175080, 20591710]; CPT2 [PMID 1528846, 6361812, 8132483, 14598172, 18175080, 20591710]; DLAT.
MBOAT7 catalyses a step that precedes the step catalysed by DLD [PMID 2365818, 3718468, 9621512]; DLST; DPM2 [PMID 8900170, 9463366, 10944123, 16162815, 18094042, 18772128]; ELOVL6; GCAT; HIBCH; LPCAT2; MTM1; NAGS; OGDH; OGDHL; PAFAH2; PDHB; PI4KB; PIGA [PMID 8900170, 9463366, 10944123, 16162815, 18094042, 18772128]; PIGC [PMID 8900170, 9463366, 10944123, 16162815, 18094042, 18772128]; PIGH [PMID 8900170, 9463366, 10944123, 16162815, 18094042, 18772128]; PIGP [PMID 8900170, 9463366, 10944123, 16162815, 18094042, 18772128]; PIGQ [PMID 8900170, 9463366, 10944123, 16162815, 18094042, 18772128]; PIGW; PIGY [PMID 8900170, 9463366, 10944123, 16162815, 18094042, 18772128]; PIK3C3 [PMID 7628435, 15602573, 18094042, 18725538, 18772128, 19270696 and 4 more]; PPT1; SAT2; SCP2 [PMID 10706581].
MBOAT7 catalyses a step that precedes the step catalysed by SLC27A5 [PMID 10479480, 10749848, 11980911, 18094042, 18772128]; SOAT1; SPTLC1; SUCLA2; SUCLG1; SUCLG2.